Curated chemical-gene interactions, Comparative Toxicogenomics Database
Organism: Mus musculus

Interactions in context:
- the compound inhibits the reaction [7-ketocholesterol results in decreased expression of ABCD1 mRNA] (PMID 29065513)
- the compound inhibits the reaction [7-ketocholesterol results in decreased expression of ABCD3 mRNA] (PMID 29065513)
- the compound inhibits the reaction [7-ketocholesterol results in increased cleavage of CASP3 protein] (PMID 29065513)
- the compound inhibits the reaction [7-ketocholesterol results in decreased expression of PPARA mRNA] (PMID 29065513)

Effects on cell and tissue processes:
- the compound inhibits the reaction [7-ketocholesterol results in increased apoptotic process], in Oligodendroglia, Cell Line, Transformed (PMID 29065513)
- the compound inhibits the reaction [7-ketocholesterol results in increased cellular metabolic process], in Oligodendroglia, Cell Line, Transformed (PMID 29065513)
- the compound inhibits the reaction [7-ketocholesterol results in decreased plasma membrane organization], in Oligodendroglia, Cell Line, Transformed (PMID 29065513)
- the compound inhibits the reaction [7-ketocholesterol results in increased protein lipidation], in Oligodendroglia, Cell Line, Transformed (PMID 29065513)
- the compound inhibits the reaction [[7-ketocholesterol affects superoxide anion generation] which results in increased abundance of Superoxides], in Oligodendroglia, Cell Line, Transformed (PMID 29065513)

Compound: argan oil (MeSH C555574)
